# Finasteride (JAN/USP/INN)
KEGG drug D00321
Also called: Propecia (TN); Proscar (TN)

Properties
Formula: C23H36N2O2
Exact mass: 372.2777
Mol weight: 372.54

Efficacy
Antiandrogen, 5alpha-Reductase inhibitor

Targets
SRD5A2

Pathways of the targets
Steroid hormone biosynthesis (hsa00140)

Metabolism
Enzyme: CYP3A4

Class
Metabolizing enzyme substrate
DG01633  CYP3A/CYP3A4 substrate
DG02913  CYP3A4 substrate

Products
FINASTERIDE (A-S Medication Solutions), FINASTERIDE (A-S Medication Solutions), FINASTERIDE (A-S Medication Solutions), FINASTERIDE (A-S Medication Solutions), FINASTERIDE (A-S Medication Solutions), FINASTERIDE (A-S Medication Solutions), FINASTERIDE (A-S Medication Solutions), FINASTERIDE (Accord Healthcare), FINASTERIDE (Accord Healthcare), FINASTERIDE (American Health Packaging), FINASTERIDE (Aphena Pharma Solutions - Tennessee), FINASTERIDE (Aphena Pharma Solutions - Tennessee), FINASTERIDE (Ascend Laboratories), FINASTERIDE (Ascend Laboratories), FINASTERIDE (Asclemed USA), FINASTERIDE (Asclemed USA), FINASTERIDE (Asclemed USA), FINASTERIDE (Atlantic Biologicals Corps), FINASTERIDE (Aurobindo Pharma Limited), FINASTERIDE (Aurobindo Pharma Limited), FINASTERIDE (AvPAK), FINASTERIDE (Bryant Ranch Prepack), FINASTERIDE (Bryant Ranch Prepack), FINASTERIDE (Bryant Ranch Prepack), FINASTERIDE (Bryant Ranch Prepack), FINASTERIDE (Bryant Ranch Prepack), FINASTERIDE (Bryant Ranch Prepack), FINASTERIDE (Burel Pharmaceuticals), FINASTERIDE (Camber Pharmaceuticals), FINASTERIDE (Camber Pharmaceuticals), FINASTERIDE (Cardinal Health 107), FINASTERIDE (Cardinal Health 107), FINASTERIDE (Coupler LLC), FINASTERIDE (Direct_Rx), FINASTERIDE (Dr Reddys Laboratories), FINASTERIDE (Dr Reddys Laboratories), FINASTERIDE (Dr. Reddy's Laboratories Limited), FINASTERIDE (Dr. Reddy's Laboratories Limited), FINASTERIDE (Exelan Pharmaceuticals), FINASTERIDE (Legacy Pharmaceutical Packaging), FINASTERIDE (Major Pharmaceuticals), FINASTERIDE (NCS HealthCare of KY), FINASTERIDE (NuCare Pharmaceuticals), FINASTERIDE (NuCare Pharmaceuticals), FINASTERIDE (NuCare Pharmaceuticals), FINASTERIDE (NuCare Pharmaceuticals), FINASTERIDE (NuCare Pharmaceuticals), FINASTERIDE (NuCare Pharmaceuticals), FINASTERIDE (NuCare Pharmaceuticals), FINASTERIDE (NuCare Pharmaceuticals), FINASTERIDE (NuCare Pharmaceuticals), FINASTERIDE (NuCare Pharmaceuticals), FINASTERIDE (Preferred Pharmaceuticals), FINASTERIDE (Preferred Pharmaceuticals), FINASTERIDE (Preferred Pharmaceuticals), FINASTERIDE (Preferred Pharmaceuticals), FINASTERIDE (Preferred Pharmaceuticals), FINASTERIDE (Proficient Rx LP), FINASTERIDE (Proficient Rx LP), FINASTERIDE (Proficient Rx LP), FINASTERIDE (Proficient Rx LP), FINASTERIDE (QUALLENT PHARMACEUTICALS HEALTH LLC), FINASTERIDE (REMEDYREPACK), FINASTERIDE (REMEDYREPACK), FINASTERIDE (REMEDYREPACK), FINASTERIDE (REMEDYREPACK), FINASTERIDE (REMEDYREPACK), FINASTERIDE (REMEDYREPACK), FINASTERIDE (Rising Pharma Holdings), FINASTERIDE (Rising Pharma Holdings), FINASTERIDE (Sun Pharmaceutical Industries), FINASTERIDE (Teva Pharmaceuticals USA), FINASTERIDE (Thirty Madison)

Classification
Anatomical Therapeutic Chemical (ATC) classification > D DERMATOLOGICALS > D11 OTHER DERMATOLOGICAL PREPARATIONS > D11A OTHER DERMATOLOGICAL PREPARATIONS > D11AX Other dermatologicals > D11AX10 Finasteride
Anatomical Therapeutic Chemical (ATC) classification > G GENITO URINARY SYSTEM AND SEX HORMONES > G04 UROLOGICALS > G04C DRUGS USED IN BENIGN PROSTATIC HYPERTROPHY > G04CB Testosterone-5-alpha reductase inhibitors > G04CB01 Finasteride
USP drug classification > Dermatological Agents > Dermatological Agents, Other > Dermatological Agents, Miscellaneous > Finasteride
USP drug classification > Genitourinary Agents > Benign Prostatic Hypertrophy Agents > Finasteride
Therapeutic category of drugs in Japan > 2  Agents affecting individual organs > 24  Hormones > 249  Miscellaneous > 2499  Others
Drug groups > Metabolizing enzyme substrate > DG01633  CYP3A/CYP3A4 substrate > DG02913  CYP3A4 substrate
Target-based classification of drugs > Enzymes > Oxidoreductases (EC1) > Dehydrogenases > SRD5A2
New drug approvals in Japan [br08318.html] > Drugs with new active ingredients
Drug metabolizing enzymes and transporters [br08309.html] > Drug metabolizing enzymes

Comment
Therapeutic category: 2499
ATC code: D11AX10 G04CB01
Product: D00321<JP/US>

Cross-references
CAS: 98319-26-7
PubChem: 7847387
ChEBI: 5062
PDB-CCD: FIT[PDBj]
LigandBox: D00321
J-GLOBAL: J367.472J
